Pathway figure: MAPK signaling pathway and B-Raf derangements in gliomas
Paper: To BRAF or Not to BRAF: Is That Even a Question Anymore?. Craig Horbinski. J Neuropathol Exp Neurol. ;72(1):2-7. PMC3530158, F1
Automatic matches of the figure's words to Homo sapiens gene names (unchecked): MAP2K1, CDKN2A, MAPK3, HRAS, MAPK1, ARAF, BRAF, RAF1, MAP2K2, NRAS, KRAS

Caption: MAPK signaling pathway and B-Raf derangements in gliomas. (A) Under normal circumstances Raf proteins require activation by Ras before activating MEK, which ultimately leads to promotion of cell division, survival, and in certain circumstances, differentiation. B-Raf is a more potent activator of MEK than C-Raf, which in turn is more potent than A-Raf. GF = growth factor; RTK = receptor tyrosine kinase. (B) When the N-terminal Ras-binding portion of B-Raf is lost in a BRAF:KIAA1549 (B–K) fusion, the mutant protein can activate MEK without first being activated by Ras, leading to tumor growth. A similar situation exists with SRGAP3:RAF1 fusion, wherein the kinase portion of C-Raf is joined to SRGAP3 (C–S). A V600E point mutation on B-Raf also has constitutive activity towards MEK. When the p16 checkpoint protein is intact, persistent over-activation of the MAPK pathway can lead to tumor senescence.
